Isopentenyl diphosphate biosynthesis via DXP pathway in Xylella fastidiosa (strain Temecula1 / ATCC 700964)

Class: Isoprenoid biosynthesis

Sub-pathway: isopentenyl diphosphate from 1-deoxy-D-xylulose 5-phosphate
Step 1 of 6: 1-deoxy-D-xylulose 5-phosphate reductoisomerase, gene dxr (PD_0328), UniProt Q87EH9, EC 1.1.1.267
  1-deoxy-D-xylulose 5-phosphate + NADPH + H(+) => 2-C-methyl-D-erythritol 4-phosphate + NADP(+) [RHEA:13717]
  Cofactors: Mg(2+), Mn(2+)
  Function: Catalyzes the NADPH-dependent rearrangement and reduction of 1-deoxy-D-xylulose-5-phosphate (DXP) to 2-C-methyl-D-erythritol 4-phosphate (MEP).
  Evidence for the pathway: by sequence model
Step 2 of 6: 2-C-methyl-D-erythritol 4-phosphate cytidylyltransferase, gene ispD (PD_0545), UniProt Q87DY4, EC 2.7.7.60
  2-C-methyl-D-erythritol 4-phosphate + CTP + H(+) = 4-CDP-2-C-methyl-D-erythritol + diphosphate [RHEA:13429]
  Function: Catalyzes the formation of 4-diphosphocytidyl-2-C-methyl-D-erythritol from CTP and 2-C-methyl-D-erythritol 4-phosphate (MEP).
  Evidence for the pathway: by sequence model
Step 3 of 6: 4-diphosphocytidyl-2-C-methyl-D-erythritol kinase, gene ispE (PD_2018), UniProt Q87A21, EC 2.7.1.148
  4-CDP-2-C-methyl-D-erythritol + ATP = 4-CDP-2-C-methyl-D-erythritol 2-phosphate + ADP + H(+) [RHEA:18437]
  Function: Catalyzes the phosphorylation of the position 2 hydroxy group of 4-diphosphocytidyl-2C-methyl-D-erythritol.
  Evidence for the pathway: by sequence model
Step 4 of 6: 2-C-methyl-D-erythritol 2,4-cyclodiphosphate synthase, gene ispF (PD_0546), UniProt Q87DY3, EC 4.6.1.12
  4-CDP-2-C-methyl-D-erythritol 2-phosphate = 2-C-methyl-D-erythritol 2,4-cyclic diphosphate + CMP [RHEA:23864]
  Cofactors: a divalent metal cation
  Evidence for the pathway: by sequence model
Step 5 of 6: 4-hydroxy-3-methylbut-2-en-1-yl diphosphate synthase (flavodoxin), gene ispG (PD_1956), UniProt Q87A73, EC 1.17.7.3
  (2E)-4-hydroxy-3-methylbut-2-enyl diphosphate + oxidized [flavodoxin] + H2O + 2 H(+) = 2-C-methyl-D-erythritol 2,4-cyclic diphosphate + reduced [flavodoxin] [RHEA:43604]
  Cofactors: [4Fe-4S] cluster
  Function: Converts 2C-methyl-D-erythritol 2,4-cyclodiphosphate (ME-2,4cPP) into 1-hydroxy-2-methyl-2-(E)-butenyl 4-diphosphate.
  Evidence for the pathway: by sequence model
Step 6 of 6: 4-hydroxy-3-methylbut-2-enyl diphosphate reductase, gene ispH (PD_1435), UniProt P65194, EC 1.17.7.4
  isopentenyl diphosphate + 2 oxidized [2Fe-2S]-[ferredoxin] + H2O = (2E)-4-hydroxy-3-methylbut-2-enyl diphosphate + 2 reduced [2Fe-2S]-[ferredoxin] + 2 H(+) [RHEA:24488]
  dimethylallyl diphosphate + 2 oxidized [2Fe-2S]-[ferredoxin] + H2O = (2E)-4-hydroxy-3-methylbut-2-enyl diphosphate + 2 reduced [2Fe-2S]-[ferredoxin] + 2 H(+) [RHEA:24825]
  Cofactors: [4Fe-4S] cluster
  Evidence for the pathway: by sequence model
